Relations of Homo sapiens PDIK1L in HumanCyc, through Pathway Commons
The pairs below are inferred automatically from reactions and complexes. Any citations are for those, not for the pair itself.

PDIK1L catalyses a step that follows the step catalysed by OGA [PMID 11788610].